Sulfates
organism not stated, Comparative Toxicogenomics Database, MeSH D013431

Sulfates results in increased phosphorylation of protein:
- PYGM (PMID 17693425)

Interactions in context:
- SLC26A1 affects the localization of Sulfates (PMID 20160351)
- SLC26A1 affects the transport of Sulfates (PMID 20160351)
